mannose-6-phosphate isomerase (Mannose-6-phosphate isomerase, manA, UniProt P00946)

Organism: Escherichia coli K-12
EC: 5.3.1.8

Function:
Involved in mannose-6-phosphate isomerase activity. Involved in the conversion of glucose to GDP-L-fucose, which can be converted to L-fucose, a capsular polysaccharide.

Reactions catalysed:
α-D-Mannose 6-phosphate <=> β-D-fructofuranose 6-phosphate
β-D-fructofuranose 6-phosphate => α-D-Mannose 6-phosphate
α-D-Mannose 6-phosphate => Fructose 6-phosphate